Pathway: GMP biosynthesis
Organism: Homo sapiens (Human)

Class: Purine metabolism

Sub-pathway: GMP from XMP (L-Gln route)
Step 1 of 1: GMP synthase [glutamine-hydrolyzing], gene GMPS, UniProt P49915, EC 6.3.5.2
  XMP + L-glutamine + ATP + H2O => GMP + L-glutamate + AMP + diphosphate + 2 H(+) [RHEA:11680] PMID:8089153
  Cofactors: Mg(2+)
  Location: Cytoplasm, cytosol
  Function: Catalyzes the conversion of xanthine monophosphate (XMP) to GMP in the presence of glutamine and ATP through an adenyl-XMP intermediate.
